Reaction: 2-coumarate (MNXM1364407) + NADP(+) (MNXM5) + H2O (WATER) = (E)-cinnamate (MNXM1371727) + H(+) (MNXM1) + O2 (MNXM735438) + NADPH (MNXM738702)
Mass and charge balanced.

The same reaction in each source database:
- SABIO-RK: H+ + NADPH + O2 + trans-Cinnamate = H2O + NADP+ + 2-Hydroxycinnamate

Names: trans-cinnamate 4-monooxygenase
EC numbers: 1.14.14.91 (trans-cinnamate 4-monooxygenase)
Source identifiers: SABIO-RK 8733
MetaNetX MNXR197838
